Organism: Homo sapiens
Source: Ramilowski location, location

Members (3387):
- 2, A1BG, A2M, A2ML1, A4GALT, AADAC, AADACL2, AADACL3, AADACL4, AAMP, ABHD1, ABHD12, ABHD12B, ABHD15, ABHD16B, ABHD17A, ABHD17B, ABHD17C, ABHD18, ABHD2, ABHD3, ABI3BP, ABO, ACAN, ACBD3, ACE, ACE2, ACHE, ACP2, ACP3, ACP4, ACP5, ACP6, ACRBP, ACTA1, ACTB, ACTN3, ADA, ADA2, ADAM10, ADAM11, ADAM12, ADAM15, ADAM17, ADAM18, ADAM19, ADAM2, ADAM20, ADAM21, ADAM22
- ADAM23, ADAM28, ADAM29, ADAM30, ADAM32, ADAM33, ADAM7, ADAM8, ADAM9, ADAMDEC1, ADAMTS1, ADAMTS10, ADAMTS12, ADAMTS13, ADAMTS14, ADAMTS15, ADAMTS16, ADAMTS17, ADAMTS18, ADAMTS19, ADAMTS2, ADAMTS20, ADAMTS3, ADAMTS4, ADAMTS5, ADAMTS6, ADAMTS7, ADAMTS8, ADAMTS9, ADAMTSL1, ADAMTSL2, ADAMTSL3, ADAMTSL4, ADAMTSL5, ADCK1, ADCYAP1, ADGRB1, ADGRE3, ADGRE5, ADGRG1, ADIG, ADIPOQ, ADM, ADM2, ADM5, ADNP2, ADPGK, ADPRM, ADRM1, AEBP1
- AFDN, AFM, AFP, AGER, AGGF1, AGL, AGR2, AGR3, AGRN, AGRP, AGT, AHSG, AIMP1, AJAP1, AJM1, AJUBA, AKR1B1, AKR1B10, ALB, ALCAM, ALDH1A2, ALDH6A1, ALG14, ALKAL1, ALKAL2, ALKBH7, ALPG, ALPI, ALPL, ALPP, AMBN, AMBP, AMELX, AMELY, AMH, AMMECR1, AMN, AMOT, AMOTL1, AMOTL2, AMTN, AMY1A, AMY1B, AMY1C, AMY2A, AMY2B, ANG, ANGEL1, ANGPT1, ANGPT2
- ANGPT4, ANGPTL1, ANGPTL2, ANGPTL3, ANGPTL4, ANGPTL5, ANGPTL6, ANGPTL7, ANGPTL8, ANKRD13C-DT, ANOS1, ANPEP, ANTXR2, ANTXRL, ANXA13, ANXA2, ANXA2R, ANXA5, AOAH, AOC1, AOC2, AOC3, AOPEP, AP5B1, AP5Z1, APCS, APELA, APLN, APLP1, APLP2, APMAP, APOA1, APOA2, APOA4, APOA5, APOB, APOC1, APOC2, APOC3, APOC4, APOD, APOE, APOF, APOH, APOL1, APOL2, APOL3, APOL4, APOL5, APOL6
- APOM, APOO, APOOL, APP, APRG1, ARB2A, ARG1, ARHGAP1, ARHGEF37, ARLN, ARMC3, ARMT1, ARSA, ARSF, ARSG, ARSI, ARSJ, ARSK, ART1, ART3, ART4, ART5, ARTN, ARV1, ARVCF, ASAH1, ASGR1, ASGR2, ASIC1, ASIP, ASPN, ASTL, ASTN1, ASTN2, ATF5, ATP11AUN, ATP23, ATP2A1, ATP5F1A, ATP5F1B, ATP5ME, ATP5PF, ATP7A, ATRN, ATRNL1, AUP1, AVP, AXL, AZGP1, AZU1
- B2M, B3GAT3, B4GALNT3, B4GALT1, BACE2, BAGE, BAGE2, BAGE3, BAGE4, BAGE5, BAMBI, BCAN, BCHE, BCL2L15, BDNF, BEND2, BGLAP, BGN, BIK, BIRC5, BLACE, BLID, BLTP2, BMF, BMP1, BMP10, BMP15, BMP2, BMP3, BMP4, BMP5, BMP6, BMP7, BMP8A, BMP8B, BMPER, BOLA1, BOLA2, BOLA3, BPI, BPIFA1, BPIFA2, BPIFA3, BPIFB1, BPIFB2, BPIFB3, BPIFB4, BPIFB6, BPIFC, BPY2
- BRCA2, BRI3, BRICD5, BRINP2, BRINP3, BRIX1, BRSK1, BRSK2, BSN, BSPH1, BSPRY, BST1, BTBD17, BTC, BTD, BTN1A1, C10orf105, C10orf55, C11orf40, C11orf87, C12orf76, C14orf132, C14orf93, C15orf61, C16orf74, C16orf89, C16orf90, C16orf95, C16orf96, C17orf107, C17orf58, C17orf67, C17orf99, C18orf32, C19orf84, C1QA, C1QB, C1QBP, C1QC, C1QL1, C1QL2, C1QL3, C1QL4, C1QTNF1, C1QTNF12, C1QTNF2, C1QTNF3, C1QTNF4, C1QTNF5, C1QTNF6
- C1QTNF7, C1QTNF8, C1QTNF9, C1QTNF9B, C1R, C1RL, C1S, C1orf122, C1orf162, C1orf54, C1orf74, C2, C20orf141, C20orf173, C22orf39, C22orf42, C2CD2, C2CD5, C2orf48, C2orf66, C2orf69, C2orf74, C2orf78, C3, C3orf36, C3orf80, C4A, C4B, C4BPA, C4BPB, C4orf33, C5, C5orf46, C6, C6orf120, C6orf141, C6orf15, C6orf47, C6orf89, C7, C8A, C8B, C8G, C8orf17, C9, C9orf163, C9orf57, CA11, CA12, CA14
- CA2, CA3, CA4, CA6, CA9, CABLES2, CABS1, CACNA1G, CACNA2D1, CACNA2D2, CACNA2D3, CACNA2D4, CALCA, CALCB, CALML5, CALR, CALU, CAMK2N1, CAMK2N2, CAMP, CAMSAP2, CANT1, CAPRIN2, CARD6, CARTPT, CASP14, CBLIF, CBLN1, CBLN2, CBLN3, CBLN4, CCBE1, CCDC102A, CCDC122, CCDC126, CCDC134, CCDC138, CCDC15, CCDC154, CCDC158, CCDC184, CCDC3, CCDC70, CCDC80, CCDC85A, CCDC85B, CCDC85C, CCDC91, CCK, CCL1
- CCL11, CCL13, CCL14, CCL15, CCL16, CCL17, CCL18, CCL19, CCL2, CCL20, CCL21, CCL22, CCL23, CCL24, CCL25, CCL26, CCL27, CCL28, CCL3, CCL3L1, CCL4, CCL4L1, CCL5, CCL7, CCL8, CCN1, CCN2, CCN3, CCN4, CCN5, CCN6, CCNB2, CCNDBP1, CCSAP, CD109, CD14, CD160, CD163, CD163L1, CD164, CD164L2, CD177, CD19, CD1A, CD1B, CD1D, CD1E, CD200R1, CD207, CD209
- CD24, CD248, CD27, CD300LD-AS1, CD34, CD40, CD40LG, CD44, CD46, CD55, CD59, CD5L, CD6, CD68, CD70, CD74, CD86, CD8A, CD8B, CD93, CD99, CD99L2, CDC42, CDC42EP1, CDCP1, CDCP2, CDH1, CDH11, CDH13, CDH3, CDK5R2, CDNF, CDR1, CDRT15, CDRT15L2, CDRT15P3, CDSN, CEACAM1, CEACAM16, CEACAM18, CEACAM19, CEACAM20, CEACAM3, CEFIP, CEL, CELA1, CELA2A, CELA2B, CELA3A, CELA3B
- CEMIP, CER1, CERT1, CES1, CES4A, CES5A, CETP, CFAP276, CFAP47, CFAP74, CFB, CFC1, CFC1B, CFD, CFDP1, CFH, CFHR1, CFHR2, CFHR3, CFHR4, CFHR5, CFI, CFL1, CFP, CGA, CGB1, CGB2, CGB7, CGB8, CGN, CGNL1, CGREF1, CHAD, CHADL, CHCHD5, CHDH, CHGA, CHGB, CHI3L1, CHI3L2, CHIA, CHID1, CHIT1, CHL1, CHODL, CHORDC1, CHRD, CHRDL1, CHRDL2, CHRNA2
- CHRNA5, CHRNA7, CHRNB3, CHRNB4, CHST10, CHST11, CHST13, CHST14, CHST15, CHST9, CHSY1, CHSY3, CILP, CILP2, CIMAP3, CIMIP2A, CIMIP2B, CKLF, CKM, CKMT2, CLC, CLCA1, CLCA2, CLCA4, CLCC1, CLCF1, CLEC10A, CLEC11A, CLEC14A, CLEC17A, CLEC18A, CLEC18B, CLEC18C, CLEC19A, CLEC3A, CLEC3B, CLEC4A, CLEC4C, CLEC4D, CLEC4E, CLEC4F, CLEC4G, CLEC4M, CLEC6A, CLLU1-AS1, CLN5, CLPS, CLPSL1, CLPSL2, CLU
- CLUL1, CMA1, CNDP1, CNGA1, CNMD, CNOT6L, CNPY4, CNTF, CNTFR, CNTN2, CNTN4, CNTNAP3, CNTNAP3B, CNTNAP4, CNTNAP5, COCH, COL10A1, COL11A1, COL11A2, COL12A1, COL14A1, COL15A1, COL16A1, COL17A1, COL18A1, COL19A1, COL1A1, COL1A2, COL20A1, COL21A1, COL22A1, COL23A1, COL24A1, COL25A1, COL25A1-DT, COL26A1, COL27A1, COL28A1, COL2A1, COL3A1, COL4A1, COL4A2, COL4A3, COL4A4, COL4A5, COL4A6, COL5A1, COL5A2, COL5A3, COL6A1
- COL6A2, COL6A3, COL6A5, COL6A6, COL7A1, COL8A1, COL8A2, COL9A1, COL9A2, COL9A3, COLEC10, COLEC11, COLEC12, COLQ, COMMD6, COMP, COPA, COPS9, CORIN, CORT, COX6A1, COX6A2, COX7A2, COX8C, CP, CPA1, CPA2, CPA3, CPA4, CPA5, CPA6, CPAMD8, CPB1, CPB2, CPD, CPE, CPM, CPN1, CPN2, CPNE3, CPNE4, CPNE7, CPO, CPQ, CPVL, CPXM1, CPXM2, CPZ, CR1, CR1L
- CR2, CRACD, CRB1, CRB2, CRCT1, CREG1, CREG2, CRELD1, CRELD2, CRH, CRHBP, CRIM1, CRIPTO, CRISP1, CRISP2, CRISP3, CRISPLD1, CRISPLD2, CRLF1, CRLF2, CRP, CRTAC1, CRTAP, CRTC3, CRY2, CRYBB2, CSAG1, CSE1L, CSF1, CSF2, CSF2RA, CSF2RB, CSF3, CSF3R, CSH1, CSH2, CSHL1, CSMD1, CSMD2, CSMD3, CSN1S1, CSN2, CSN3, CST1, CST11, CST2, CST3, CST4, CST5, CST6
- CST7, CST8, CST9, CST9L, CSTA, CSTL1, CT62, CTBS, CTF1, CTHRC1, CTNNA1, CTNNA2, CTNNA3, CTNNAL1, CTNNB1, CTNND2, CTRB1, CTRB2, CTRC, CTRL, CTSA, CTSB, CTSC, CTSD, CTSE, CTSF, CTSG, CTSK, CTSL, CTSO, CTSS, CTSV, CTSW, CTSZ, CUBN, CUZD1, CX3CL1, CXADR, CXCL1, CXCL10, CXCL11, CXCL12, CXCL13, CXCL14, CXCL16, CXCL17, CXCL2, CXCL3, CXCL5, CXCL6
- CXCL8, CXCL9, CXorf66, CYB5D2, CYSRT1, CYSTM1, CYTL1, CYYR1, CZIB, DAG1, DAND5, DBH, DBI, DCAF10, DCAF16, DCBLD1, DCBLD2, DCD, DCN, DCT, DDR1, DEAF1, DEFA1B, DEFA3, DEFA4, DEFA5, DEFA6, DEFB1, DEFB103B, DEFB104A, DEFB105A, DEFB106B, DEFB107B, DEFB108B, DEFB110, DEFB112, DEFB113, DEFB114, DEFB115, DEFB116, DEFB118, DEFB119, DEFB121, DEFB123, DEFB124, DEFB125, DEFB126, DEFB127, DEFB128, DEFB129
- DEFB130A, DEFB130B, DEFB131A, DEFB132, DEFB133, DEFB134, DEFB135, DEFB136, DEFB4A, DELEC1, DEXI, DGKK, DHH, DHRS11, DHRS13, DHRS4L2, DHRS7C, DIP2C-AS1, DIPK2A, DIPK2B, DIRC1, DKK1, DKK2, DKK3, DKK4, DKKL1, DLC1, DLK1, DLL1, DLL4, DMBT1, DMKN, DMP1, DNAH10OS, DNAH17, DNAH5, DNAJC10, DNASE1, DNASE1L2, DNASE2, DNASE2B, DNMBP, DOC2B, DOCK8-AS1, DPEP1, DPEP2, DPEP3, DPP10, DPP4, DPP6
- DPP7, DPT, DRAXIN, DSC1, DSC3, DSCAM, DSG1, DSP, DSPP, DST, DTD2, DTNA, DYM, DYNAP, DYNLT1, DYNLT2B, DYNLT3, DYNLT5, EBAG9, EBI3, ECM1, ECM2, ECRG4, EDA, EDA2R, EDAR, EDC4, EDDM3A, EDDM3B, EDEM2, EDIL3, EDN1, EDN2, EDN3, EFEMP1, EFEMP2, EFNA1, EFNA2, EFNA3, EFNA4, EFNA5, EGFL6, EGFL7, EGFL8, EGFLAM, EGFR, EHD4, ELANE, ELAPOR1, ELAPOR2
- ELFN1, ELN, ELSPBP1, EMB, EMC10, EMCN, EMID1, EMILIN1, EMILIN2, EMILIN3, ENAM, ENDOD1, ENDOU, ENG, ENGASE, ENHO, ENO1, ENO3, ENOX1, ENOX2, ENPEP, ENPP1, ENPP2, ENPP3, ENPP5, ENPP7, ENTPD1, ENTPD5, ENTPD6, ENTREP1, ENTREP2, EPCAM, EPCIP, EPDR1, EPGN, EPHA1, EPHA10, EPHA3, EPHA7, EPHB6, EPHX3, EPN3, EPO, EPOP, EPOR, EPPIN, EPX, EPYC, ERBB2, ERBB3
- EREG, ERFE, ERGIC3, ERLN, ERMARD, ERO1A, ESM1, EVA1A, EVL, EXOC3-AS1, EXOG, EXT2, EXTL2, EYS, F10, F11, F11R, F12, F13A1, F13B, F2, F3, F5, F7, F8, F9, FADS6, FAH, FAM131A, FAM171B, FAM180A, FAM186A, FAM187A, FAM187B, FAM209A, FAM209B, FAM20A, FAM20C, FAM218A, FAM221B, FAM229B, FAM24A, FAM24B, FAM27B, FAM3A, FAM3B, FAM3C, FAM3D, FAM47C, FAM72A
- FAM72B, FAM72C, FAM72D, FAM78A, FAM98A, FANCC, FAP, FARP1, FARP2, FAS, FASLG, FAT3, FAT4, FBLIM1, FBLN1, FBLN2, FBLN5, FBLN7, FBN1, FBN2, FBN3, FBRS, FBXO24, FBXO45, FCAMR, FCAR, FCER2, FCGBP, FCGR3A, FCGR3B, FCGRT, FCMR, FCN1, FCN2, FCN3, FCRL2, FCRL5, FCRLA, FDCSP, FDFT1, FER1L6, FES, FETUB, FGA, FGB, FGD1, FGF1, FGF10, FGF11, FGF12
- FGF13, FGF14, FGF16, FGF17, FGF18, FGF19, FGF2, FGF20, FGF21, FGF22, FGF23, FGF3, FGF4, FGF5, FGF6, FGF7, FGF8, FGF9, FGFBP1, FGFBP2, FGFBP3, FGFR2, FGFR3, FGFR4, FGFRL1, FGG, FGL1, FGL2, FHDC1, FHIP1A, FHIP1B, FHIP2A, FHIP2B, FIBCD1, FIBIN, FICD, FIMP, FIRRM, FJX1, FKRP, FKTN, FLG2, FLII, FLRT1, FLRT2, FLRT3, FLT1, FLT3LG, FLT4, FLYWCH1
- FLYWCH2, FMOD, FMR1NB, FN1, FNBP4, FNDC1, FNDC10, FNDC5, FNDC7, FNDC9, FNTB, FOCAD, FOLR1, FOLR2, FOLR3, FRAS1, FREM1, FREM2, FREM3, FREY1, FRMD7, FRRS1, FRRS1L, FRZB, FSHB, FST, FSTL1, FSTL3, FSTL4, FSTL5, FUCA1, FUCA2, FUT1, FUT3, FUZ, FYB1, GABBR1, GABRE, GABRG2, GAL, GAL3ST1, GAL3ST2, GAL3ST3, GAL3ST4, GALK1, GALK2, GALM, GALNS, GALNT1, GALNT2
- GALP, GAPDH, GAREM2, GARRE1, GAS1, GAS6, GAS8-AS1, GASK1A, GAST, GATD1, GBA1, GBP1, GC, GCG, GCSH, GDF1, GDF10, GDF11, GDF15, GDF2, GDF3, GDF5, GDF6, GDF7, GDF9, GDNF, GEMIN4, GFER, GFOD1, GFOD2, GFRA1, GFRA2, GFRA3, GFRA4, GFRAL, GGH, GGT1, GGT2P, GGT5, GGT6, GGT7, GGTLC1, GGTLC2, GH1, GH2, GHR, GHRH, GHRL, GIGYF2, GIP
- GJA3, GKN1, GKN2, GLA, GLB1, GLB1L, GLB1L2, GLB1L3, GLIPR1, GLIPR1L1, GLIPR1L2, GLIPR2, GLT1D1, GLTPD2, GM2A, GML, GNAS, GNLY, GNPTG, GNRH1, GNRH2, GOLGA4, GOLGB1, GOPC, GP1BA, GP1BB, GP2, GP5, GP9, GPA33, GPC1, GPC2, GPC3, GPC4, GPC5, GPC6, GPHA2, GPHB5, GPI, GPLD1, GPR15LG, GPX3, GPX5, GPX6, GPX7, GRAMD1A, GRAMD1C, GRAMD2A, GRAMD2B, GRAMD4
- GREM1, GREM2, GRID2, GRIN3A, GRIN3B, GRINA, GRM1, GRN, GRP, GSN, GSTA1, GTSCR1, GUCA2A, GUCA2B, GUSB, GZMA, GZMK, GZMM, HABP2, HAMP, HAPLN1, HAPLN2, HAPLN3, HAPLN4, HARBI1, HAVCR1, HBB, HBD, HBE1, HBEGF, HBG1, HBG2, HCG22, HCN4, HCRT, HCST, HDGF, HDLBP, HEG1, HEPH, HEPHL1, HFE, HGF, HGFAC, HHIP, HHIPL1, HHIPL2, HHLA1, HHLA2, HIDE1
- HILPDA, HJV, HK3, HLA-A, HLA-B, HLA-C, HLA-DMA, HLA-DMB, HLA-DOA, HLA-DOB, HLA-DPA1, HLA-DPB1, HLA-DQA1, HLA-DQA2, HLA-DQB1, HLA-DQB2, HLA-DRA, HLA-DRB5, HLA-E, HLA-F, HLA-G, HMCN1, HMCN2, HMGB1, HMGCL, HMGCR, HMHB1, HMSD, HOMER2, HOMER3, HP, HPN, HPR, HPSE, HPSE2, HPX, HRC, HRCT1, HRG, HRK, HS3ST1, HS3ST4, HS6ST3, HSD11B1L, HSD17B11, HSD17B13, HSP90AA1, HSPA4, HSPD1, HSPG2
- HTN1, HTN3, HTRA1, HTRA2, HTRA3, HTRA4, HTT, HYAL1, HYAL2, HYAL3, HYAL4, IAPP, IBSP, ICAM1, ICAM2, ICAM3, ICAM4, ICE1, ICOS, IDE, IDH3A, IDUA, IER2, IFI30, IFNA10, IFNA13, IFNA14, IFNA16, IFNA17, IFNA2, IFNA21, IFNA4, IFNA5, IFNA6, IFNA7, IFNA8, IFNAR1, IFNAR2, IFNB1, IFNE, IFNG, IFNGR1, IFNGR2, IFNK, IFNL1, IFNL2, IFNL3, IFNL4, IFNLR1, IFNW1
- IFT25, IGDCC4, IGF1, IGF2, IGFALS, IGFBP1, IGFBP2, IGFBP3, IGFBP4, IGFBP5, IGFBP6, IGFBP7, IGFBPL1, IGFL1, IGFL2, IGFL3, IGFL4, IGIP, IGLL1, IGLL5, IGLON5, IGSF1, IGSF10, IGSF21, IGSF23, IGSF5, IGSF9, IHH, IKBKE-AS1, IL10, IL10RA, IL10RB, IL11, IL11RA, IL12A, IL12B, IL12RB1, IL12RB2, IL13, IL13RA1, IL13RA2, IL15, IL15RA, IL16, IL17A, IL17B, IL17C, IL17D, IL17F, IL17RB
- IL17RD, IL17RE, IL18, IL18BP, IL19, IL1A, IL1B, IL1F10, IL1R1, IL1R2, IL1RAP, IL1RL1, IL1RN, IL2, IL20, IL20RA, IL20RB, IL21, IL22, IL22RA1, IL22RA2, IL23A, IL24, IL25, IL26, IL27, IL2RA, IL2RB, IL3, IL31, IL31RA, IL32, IL33, IL34, IL36A, IL36B, IL36G, IL36RN, IL37, IL4, IL4I1, IL4R, IL5, IL5RA, IL6, IL6R, IL6ST, IL7, IL7R, IL9
- IL9R, ILDR1, ILDR2, ILRUN, IMPG1, IMPG2, INHA, INHBA, INHBB, INHBC, INHBE, INMT, INS, INSL3, INSL4, INSL5, INSL6, INTS5, IRAG1, IRX2-DT, ISG15, ISLR, ISM1, ISM2, ISOC2, ITFG1, ITGA1, ITGA10, ITGA11, ITGA2, ITGA2B, ITGA5, ITGAD, ITGAE, ITGAL, ITGAM, ITGAX, ITGB1BP2, ITGB3, ITGB4, ITGB5, ITGB7, ITGB8, ITGBL1, ITIH1, ITIH2, ITIH3, ITIH4, ITIH5, ITIH6
- ITLN1, ITLN2, ITM2A, ITM2B, ITPKC, ITPRIPL2, IZUMO1, IZUMO1R, IZUMO2, IZUMO3, IZUMO4, JAG1, JAG2, JAM2, JAM3, JCAD, JCHAIN, JTB, JUP, KAAG1, KANK3, KARS1, KAZALD1, KAZN, KCNE2, KCNJ5-AS1, KCNN3, KCP, KCT2, KDR, KDSR, KERA, KHDC4, KIAA0040, KIAA0319L, KIAA1549L, KIRREL3, KISS1, KITLG, KL, KLC3, KLHL8, KLK1, KLK10, KLK11, KLK12, KLK13, KLK14, KLK15, KLK2
- KLK3, KLK4, KLK5, KLK6, KLK7, KLK8, KLK9, KLKB1, KNDC1, KNG1, KPNB1, KRBA2, KREMEN1, KREMEN2, KRT10-AS1, KRT17, KRT18, KRT32, KRT33B, KRT8, KRTAP1-1, KRTAP1-3, KRTAP1-4, KRTAP1-5, KRTAP10-1, KRTAP10-11, KRTAP10-12, KRTAP10-3, KRTAP10-4, KRTAP10-5, KRTAP10-6, KRTAP10-7, KRTAP10-8, KRTAP11-1, KRTAP12-1, KRTAP12-2, KRTAP12-3, KRTAP12-4, KRTAP13-1, KRTAP13-2, KRTAP13-3, KRTAP15-1, KRTAP16-1, KRTAP17-1, KRTAP19-1, KRTAP19-2, KRTAP19-3, KRTAP19-4, KRTAP19-5, KRTAP19-6
- KRTAP19-7, KRTAP19-8, KRTAP2-1, KRTAP2-2, KRTAP2-3, KRTAP2-4, KRTAP20-1, KRTAP20-2, KRTAP20-3, KRTAP21-1, KRTAP21-2, KRTAP21-3, KRTAP22-1, KRTAP22-2, KRTAP23-1, KRTAP24-1, KRTAP25-1, KRTAP26-1, KRTAP27-1, KRTAP3-1, KRTAP3-2, KRTAP3-3, KRTAP4-1, KRTAP4-11, KRTAP4-12, KRTAP4-2, KRTAP4-3, KRTAP4-4, KRTAP4-5, KRTAP4-6, KRTAP4-7, KRTAP4-8, KRTAP4-9, KRTAP5-1, KRTAP5-10, KRTAP5-11, KRTAP5-9, KRTAP6-1, KRTAP6-2, KRTAP6-3, KRTAP7-1, KRTAP8-1, KRTAP9-2, KRTAP9-4, KRTAP9-6, KRTAP9-9, KRTDAP, LACRT, LAD1, LAG3
- LAIR2, LALBA, LAMA1, LAMA2, LAMA3, LAMA4, LAMA5, LAMB1, LAMB2, LAMB3, LAMB4, LAMC1, LAMC2, LAMC3, LAMP2, LAMP3, LAMTOR2, LAS2, LAYN, LBH, LBHD1, LBP, LCAT, LCE1A, LCE2A, LCE2B, LCE2C, LCE2D, LCE3A, LCE3B, LCE3C, LCE3D, LCE3E, LCE4A, LCE5A, LCE6A, LCN1, LCN10, LCN12, LCN15, LCN2, LCN6, LCN8, LCN9, LCNL1, LDAH, LDLRAD1, LDLRAD2, LDLRAD4, LEAP2
- LECT2, LEFTY1, LEFTY2, LEG1, LELP1, LENEP, LENG9, LEP, LEPR, LFNG, LGALS1, LGALS2, LGALS3, LGALS3BP, LGALS7B, LGALS8, LGALS9, LGI1, LGI2, LGI3, LGI4, LHB, LIAT1, LIF, LIFR, LILRA3, LILRA5, LIMD1, LIMS2, LIN7C, LINC01387, LINC01465, LINC01554, LINC01556, LINC01559, LINC01560, LINC01561, LINC01565, LINC01587, LINC01590, LINC01599, LINC01600, LINC01619, LINC02693, LINC02694, LINC02872, LINC02875, LINC02877, LINC02898, LINC02901
- LINC02902, LINC02906, LINC02908, LINC02914, LINC02915, LINC03041, LINC03122, LIPA, LIPC, LIPE, LIPF, LIPG, LIPH, LIPI, LIPJ, LIPK, LIPM, LIPN, LIX1L, LLCFC1, LNPEP, LNPK, LOX, LOXHD1, LOXL1, LOXL2, LOXL3, LOXL4, LPA, LPL, LPO, LPP, LRAT, LRCH3, LRCOL1, LRFN2, LRFN5, LRG1, LRIG1, LRIG3, LRP1, LRP1B, LRP2, LRP3, LRP5L, LRP6, LRP8, LRPAP1, LRRC14B, LRRC15
- LRRC17, LRRC20, LRRC24, LRRC26, LRRC3, LRRC37A, LRRC37A2, LRRC38, LRRC3B, LRRC3C, LRRC4, LRRC45, LRRC46, LRRC47, LRRC4B, LRRC4C, LRRC55, LRRN2, LRRN4, LRRTM2, LRRTM4, LRTM1, LRWD1, LSMEM1, LSMEM2, LSR, LST1, LTA, LTB, LTBP1, LTBP2, LTBP3, LTBP4, LTBR, LTF, LUM, LUZP2, LXN, LY6D, LY6E, LY6G5B, LY6G5C, LY6G6C, LY6G6D, LY6H, LY6K, LY75, LY86, LY96, LYG1
- LYG2, LYNX1, LYPD1, LYPD2, LYPD3, LYPD4, LYPD5, LYPD6, LYPD6B, LYPD8, LYVE1, LYZ, LYZL1, LYZL2, LYZL4, LYZL6, M6PR, MACF1, MAG, MAGEE1, MALRD1, MAMDC2, MAN2B2, MANBA, MANF, MANSC4, MAOB, MAP3K12, MAP3K5, MAP6, MAPDA, MAPK7, MARCO, MASP1, MASP2, MATN1, MATN2, MATN3, MATN4, MBL2, MBTPS1, MCAM, MCEMP1, MCFD2, MDFI, MDFIC, MDGA1, MDGA2, MDH2, MDK
- MDS2, MED8, MED9, MEGF6, MEGF8, MELTF, MENT, MEP1A, MEP1B, MEPE, MET, METRN, METRNL, METTL24, MFAP1, MFAP2, MFAP3, MFAP3L, MFAP4, MFAP5, MFGE8, MFHAS1, MFNG, MGARP, MGAT4A, MGAT4C, MGAT5, MGP, MIA, MIA2, MICA, MICB, MID1IP1, MIF, MIR1-1HG, MIR1915HG, MLANA, MLC1, MLN, MMADHC, MME, MMEL1, MMP1, MMP10, MMP11, MMP12, MMP13, MMP14, MMP15, MMP16
- MMP17, MMP19, MMP2, MMP20, MMP21, MMP23B, MMP24, MMP25, MMP26, MMP27, MMP28, MMP3, MMP7, MMP8, MMP9, MMRN1, MMRN2, MMUT, MN1, MOSPD1, MOSPD3, MPDZ, MPIG6B, MPO, MR1, MRAP, MRC1, MROH9, MS4A14, MSH5, MSLN, MSLNL, MSMB, MSMP, MSN, MSR1, MST1, MSTN, MT1A, MT1B, MT1E, MT1F, MT1G, MT1H, MT1HL1, MT1L, MT1M, MT1X, MT2A, MT3
- MT4, MTCL1, MTCL2, MTCL3, MTHFR, MTRNR2L1, MTRNR2L10, MTRNR2L2, MTRNR2L3, MTRNR2L4, MTRNR2L5, MTRNR2L6, MTRNR2L7, MTRNR2L8, MTURN, MUC1, MUC13, MUC15, MUC16, MUC17, MUC19, MUC2, MUC20, MUC3A, MUC3B, MUC4, MUC5AC, MUC5B, MUC6, MUC7, MUCL1, MVB12B, MVK, MXRA5, MYBPC1, MYBPHL, MYDGF, MYEOV, MYH1, MYH11, MYH2, MYH7, MYL1, MYL3, MYO15A, MYOC, MYOT, MYRF, MYZAP, MZB1
- NAAA, NAGA, NALF1, NALF2, NAMPT, NANS, NAPSA, NAT14, NAXE, NBL1, NBN, NCAM1, NCAN, NCDN, NCEH1, NCKAP5L, NDFIP1, NDNF, NDP, NDUFAF8, NDUFV1-DT, NDUFV3, NEB, NEBL, NECTIN1, NECTIN4, NELL1, NELL2, NENF, NETO1, NETO2, NFATC1, NFATC3, NFATC4, NFE4, NGB, NGF, NGFR, NGRN, NHLRC3, NICOL1, NID1, NID2, NLGN1, NLGN4X, NLGN4Y, NMB, NME1, NMS, NMU
- NNAT, NOCT, NODAL, NOG, NOTCH2NLA, NOTCH4, NOTUM, NPB, NPC2, NPDC1, NPEPPS, NPFF, NPHS1, NPIPB15, NPNT, NPPA, NPPB, NPPC, NPS, NPTN, NPTX1, NPTX2, NPTXR, NPVF, NPW, NPY, NRG1, NRG2, NRG3, NRG4, NRN1, NRN1L, NRP1, NRP2, NRTN, NRXN1, NT5E, NTAQ1, NTF3, NTF4, NTM, NTN1, NTN3, NTN4, NTN5, NTNG1, NTNG2, NTS, NUCB1, NUCB2
- NUP188, NUTM2F, NXNL1, NXPE1, NXPE2, NXPE3, NXPE4, NXPH1, NXPH2, NXPH3, NXPH4, NYX, OAF, OAS1, OAS3, OBP2A, OBP2B, OC90, OCC1, ODAM, ODAPH, OGFR, OGN, OIT3, OLAH, OLFM1, OLFM2, OLFM3, OLFM4, OLFML1, OLFML2A, OLFML2B, OLFML3, OLR1, OMD, OMG, OOSP2, OPCML, OPRPN, OPTC, ORM1, ORM2, OSCAR, OSGIN1, OSM, OSTM1, OSTN, OTOA, OTOG, OTOGL
- OTOL1, OTOP1, OTOR, OTOS, OVCH1, OVCH2, OVGP1, OXT, P3H1, P3H2, P3H3, P4HB, PAAT, PAEP, PAFAH1B2, PAG1, PAK6-AS1, PAM, PAMR1, PAPLN, PAPPA, PAPPA2, PARK7, PARP12, PATE1, PATE2, PATE3, PATE4, PBOV1, PCARE, PCCA, PCDH15, PCLO, PCOLCE, PCOLCE2, PCSK1, PCSK1N, PCSK5, PCSK6, PCSK9, PCYOX1, PCYOX1L, PDAP1, PDC, PDCD1LG2, PDCD7, PDGFA, PDGFB, PDGFC, PDGFD
- PDGFRA, PDGFRL, PDIA6, PDK1, PDYN, PDZD11, PDZD2, PDZK1IP1, PELP1, PENK, PF4, PF4V1, PFN1, PGA3, PGA4, PGA5, PGC, PGF, PGGT1B, PGLYRP1, PGLYRP2, PGLYRP3, PGLYRP4, PGRMC1, PGRMC2, PHB1, PHGDH, PHLPP1, PI15, PI16, PI3, PIBF1, PICK1, PIDD1, PIERCE1, PIERCE2, PIGR, PIK3C2G, PIK3CD-AS1, PIK3IP1, PILRA, PINLYP, PIP, PITRM1, PKD1, PKD1L1-AS1, PKM, PKN2, PKP2, PKP4
- PLA1A, PLA2G10, PLA2G12A, PLA2G12B, PLA2G15, PLA2G1B, PLA2G2A, PLA2G2C, PLA2G2D, PLA2G2E, PLA2G2F, PLA2G3, PLA2G5, PLA2G7, PLA2R1, PLAC1, PLAC4, PLAC8, PLAC9, PLAT, PLAU, PLAUR, PLB1, PLBD1, PLBD2, PLCB2, PLCB3, PLD1, PLEK2, PLEKHB1, PLG, PLGLB1, PLIN2, PLIN3, PLN, PLTP, PLXDC1, PLXNB1, PM20D1, PMCH, PMEL, PNLIP, PNLIPRP1, PNLIPRP2, PNLIPRP3, PNOC, PODN, PODNL1, PODXL, POGLUT1
- POMC, POMGNT2, PON1, PON2, PON3, POPDC1, POPDC2, POPDC3, POSTN, POU2AF3, PPBP, PPDPF, PPDPFL, PPIA, PPIB, PPIC, PPOX, PPP1R37, PPP1R9A, PPP1R9B, PPT1, PPT2, PPY, PRADC1, PRAP1, PRB1, PRB2, PRB3, PRB4, PRC1, PRCC, PRCD, PRCP, PRDX4, PRELP, PRF1, PRG2, PRG3, PRG4, PRH2, PRIMA1, PRKAA2, PRL, PRLH, PRLR, PRND, PRNP, PROB1, PROC, PROCR
- PROK1, PROK2, PRORY, PROS1, PROZ, PRR18, PRR20A, PRR20B, PRR20C, PRR20D, PRR20E, PRR23C, PRR23D1, PRR23D2, PRR25, PRR27, PRR29, PRR33, PRR34, PRR4, PRR9, PRRG1, PRRG2, PRRG3, PRRG4, PRRT1, PRRT2, PRSS1, PRSS12, PRSS2, PRSS21, PRSS22, PRSS23, PRSS27, PRSS3, PRSS33, PRSS35, PRSS36, PRSS37, PRSS38, PRSS42P, PRSS45P, PRSS46P, PRSS48, PRSS53, PRSS54, PRSS55, PRSS57, PRSS58, PRSS8
- PRTG, PRTN3, PSAP, PSAPL1, PSCA, PSG1, PSG11, PSG2, PSG3, PSG4, PSG5, PSG6, PSG7, PSG8, PSG9, PSMF1, PSMG3, PSORS1C2, PSPN, PTCRA, PTGDS, PTGS1, PTGS2, PTH, PTH2, PTHLH, PTN, PTPRCAP, PTPRF, PTPRK, PTX3, PTX4, PVR, PVRIG, PXDN, PXDNL, PXN, PXYLP1, PYGM, PYY, PZP, QDPR, QPCT, QRFP, QRICH2, QSOX1, QSOX2, R3HDML, RABGEF1, RABGGTA
- RABGGTB, RAET1E, RALGPS1, RAMP1, RAMP2, RAMP3, RARRES1, RARRES2, RASA4, RASA4B, RASIP1, RBBP9, RBM12B, RBM33, RBP1, RBP3, RBP4, RECK, REG1A, REG1B, REG3A, REG3G, REG4, RELN, RELT, REN, RESP18, RETN, RETNLB, RETSAT, RFNG, RFPL4A, RFPL4AL1, RGMA, RGMB, RGS7, RGS9BP, RIMS1, RIMS2, RIMS3, RIMS4, RIN1, RLN1, RLN2, RLN3, RNASE1, RNASE10, RNASE11, RNASE12, RNASE13
- RNASE2, RNASE3, RNASE4, RNASE6, RNASE7, RNASE8, RNASE9, RNASET2, RNF43, RNLS, RNPEP, RNPEPL1, ROBO3, ROCK1, RPH3A, RPH3AL, RPL7A, RPP38-DT, RPP40, RPRD2, RPRM, RPRML, RPTN, RS1, RSPO1, RSPO2, RSPO3, RSPO4, RSPRY1, RTBDN, RTL4, RTL9, RTN4RL1, RTN4RL2, RUSF1, S100A12, S100A13, S100A7, S100A8, S100A9, S100B, S1PR3, SAA1, SAA2, SAA4, SAMD1, SAXO1, SAXO2, SBSN, SBSPON
- SCARA3, SCARB1, SCARF1, SCG2, SCG3, SCG5, SCGB1A1, SCGB1C1, SCGB1D1, SCGB1D2, SCGB1D4, SCGB2A1, SCGB2A2, SCGB2B2, SCGB3A1, SCGB3A2, SCGN, SCN1B, SCP2D1-AS1, SCPEP1, SCRG1, SCT, SCUBE1, SCUBE2, SCUBE3, SDC1, SDC4, SDF2, SDF2L1, SDHAF4, SDIM1, SDK2, SEC16A, SEC23IP, SEC31A, SECTM1, SELE, SELENOP, SELL, SELP, SEM1, SEMA3A, SEMA3B, SEMA3C, SEMA3D, SEMA3E, SEMA3F, SEMA3G, SEMA4D, SEMA6D
- SEMA7A, SEMG1, SEMG2, SERPINA1, SERPINA10, SERPINA11, SERPINA12, SERPINA2, SERPINA3, SERPINA4, SERPINA5, SERPINA6, SERPINA7, SERPINA9, SERPINB12, SERPINB2, SERPINB3, SERPINB5, SERPINB8, SERPINC1, SERPIND1, SERPINE1, SERPINE2, SERPINE3, SERPINF1, SERPINF2, SERPING1, SERPINI1, SERPINI2, SERTM1, SETBP1, SEZ6, SEZ6L, SEZ6L2, SFN, SFRP1, SFRP2, SFRP4, SFRP5, SFTA2, SFTA3, SFTPA1, SFTPA2, SFTPB, SFTPC, SFTPD, SHBG, SHH, SHISA4, SHISAL2A
- SIAE, SIGLEC1, SIGLEC10, SIGLEC6, SIMC1, SIRPB2, SIRPD, SIRPG, SLC12A2, SLC3A2, SLC5A1, SLC67A1-AS, SLCO1B1, SLIT1, SLIT2, SLIT3, SLITRK1, SLITRK4, SLN, SLPI, SLURP1, SLURP2, SMARCA2, SMIM1, SMIM14, SMIM17, SMIM18, SMIM19, SMIM21, SMIM22, SMIM23, SMIM24, SMIM29, SMIM43, SMIM5, SMLR1, SMOC1, SMOC2, SMPD1, SMPD2, SMPDL3A, SMPDL3B, SMR3A, SMR3B, SNED1, SNORC, SNX10, SNX11, SNX12, SNX24
- SNX3, SOD1, SOD3, SORBS1, SORCS3, SORT1, SOST, SOSTDC1, SPACA1, SPACA3, SPACA5B, SPACA7, SPAG11A, SPAG11B, SPAG8, SPAM1, SPARC, SPARCL1, SPATA1, SPATA12, SPATA16, SPATA20, SPATA25, SPATA31A1, SPATA31A6, SPATA6, SPATA8, SPINK1, SPINK13, SPINK14, SPINK2, SPINK4, SPINK5, SPINK6, SPINK7, SPINK8, SPINK9, SPINT1, SPINT2, SPINT3, SPINT4, SPMIP3, SPMIP5, SPMIP6, SPMIP8, SPOCK1, SPOCK2, SPOCK3, SPON1, SPON2
- SPP1, SPP2, SPRED1, SPRED2, SPRING1, SPRN, SPRR2F, SPRY1, SPRY2, SPRY4, SPRYD4, SPSB1, SPSB2, SPSB3, SPSB4, SPX, SRGN, SRPX, SRPX2, SSC4D, SSC5D, SSPOP, SST, SSX2IP, ST3GAL1, ST3GAL2, ST3GAL3, ST3GAL4, ST6GAL1, ST8SIA2, ST8SIA4, STAB1, STARD13, STARD8, STAT3, STATH, STC1, STC2, STH, STING1, STMP1, STPG1, STPG2, STRC, STX1A, STX7, SUGT1, SULF1, SULF2, SULT2B1
- SUSD2, SUSD3, SUSD4, SUSD5, SUSD6, SVEP1, SYCN, SYDE1, SYN1, SYN2, SYN3, SYNPO, SYP, SYT2, SYT5, SYT7, SYT8, SYTL2, SYTL3, SYTL4, TAB2, TAC1, TAC3, TAC4, TACSTD2, TAFA1, TAFA2, TAFA3, TAFA4, TAFA5, TANC1, TANGO2, TBXAS1, TCEAL2, TCEAL3, TCEAL5, TCEAL6, TCN1, TCN2, TCTA, TCTN1, TCTN2, TCTN3, TDP2, TECPR1, TECTA, TECTB, TEK, TEKTIP1, TENM2
- TENM3, TENM4, TES, TEX101, TEX264, TEX28, TEX38, TEX46, TF, TFF1, TFF2, TFF3, TFIP11, TFPI, TFPI2, TFRC, TG, TGFA, TGFB1, TGFB2, TGFB3, TGFBI, TGFBR2, TGFBR3, TGM1, TGM2, TGM4, THAP10, THBD, THBS1, THBS2, THBS3, THBS4, THEM6, THNSL2, THOP1, THPO, THRSP, THSD1, THSD4, THSD7A, THSD7B, THTPA, TIAM1, TIAM2, TIMP1, TIMP2, TIMP3, TIMP4, TINAG
- TINAGL1, TJAP1, TJP1, TLL1, TLL2, TLN1, TLR10, TLR2, TLR7, TLR9, TLX1NB, TM2D3, TMCO2, TMEFF2, TMEM105, TMEM119, TMEM129, TMEM132E-DT, TMEM139, TMEM151A, TMEM158, TMEM181, TMEM190, TMEM191B, TMEM204, TMEM207, TMEM210, TMEM213, TMEM215, TMEM239, TMEM240, TMEM247, TMEM25, TMEM268, TMEM270, TMEM52, TMEM52B, TMEM53, TMEM61, TMEM74, TMEM89, TMEM95, TMPRSS11A, TMPRSS11D, TMPRSS11E, TMPRSS11F, TMPRSS13, TMPRSS15, TMPRSS2, TMPRSS4
- TMPRSS5, TNC, TNF, TNFAIP2, TNFAIP6, TNFRSF10A, TNFRSF10B, TNFRSF10D, TNFRSF11A, TNFRSF11B, TNFRSF12A, TNFRSF13B, TNFRSF14, TNFRSF17, TNFRSF18, TNFRSF19, TNFRSF1A, TNFRSF1B, TNFRSF21, TNFRSF25, TNFRSF4, TNFRSF6B, TNFRSF8, TNFRSF9, TNFSF11, TNFSF12, TNFSF13, TNFSF13B, TNFSF14, TNFSF15, TNFSF4, TNFSF8, TNFSF9, TNMD, TNN, TNNC2, TNNT3, TNR, TNS1, TNS2, TNS3, TNS4, TNXB, TOMM6, TOR1A, TOR1B, TOR2A, TOR3A, TOR4A, TP53TG3E
- TPBG, TPM2, TPM3, TPO, TPP1, TPP2, TPSAB1, TPSB2, TPSD1, TPSG1, TPT1, TREH, TREM1, TREM2, TREML4, TRH, TRHDE, TRIL, TRIM7, TRIM9, TRMT9B, TRRAP, TSC1, TSEN15, TSHB, TSKU, TSLP, TSPEAR, TSPO, TTR, TUB, TUFT1, TULP1, TULP2, TULP3, TUSC3, TWSG1, TXN, TXNDC16, TXNRD1, TXNRD3, TYMP, TYMSOS, TYR, TYRP1, UBA52, UBAP1L, UBL7, UBQLN3, UBXN8
- UCMA, UCN, UCN2, UCN3, UFM1, UFSP1, ULBP2, UMOD, UMODL1-AS1, UPF3A, UPK3B, UQCC3, UQCC4, UQCC6, USH2A, USP5, UTF1, UTP11, UTS2, UTS2B, VASH1, VASH2, VASN, VASP, VCAM1, VCAN, VCL, VCX2, VDAC2, VEGFA, VEGFB, VEGFC, VEGFD, VGF, VHLL, VIM, VIP, VIT, VMO1, VNN1, VNN2, VOPP1, VPREB1, VPREB3, VPS29, VPS37C, VSIG10, VSTM1, VSTM2A, VSTM4
- VTN, VWA1, VWA2, VWA3A, VWA3B, VWA5A, VWA5B1, VWA7, VWA8, VWC2, VWC2L, VWCE, VWDE, VWF, WASHC1, WASL, WBP1, WBP1L, WBP2, WBP2NL, WFDC1, WFDC10A, WFDC10B, WFDC11, WFDC12, WFDC13, WFDC2, WFDC3, WFDC5, WFDC6, WFDC8, WFDC9, WFIKKN1, WFIKKN2, WIF1, WNK4, WNT1, WNT10A, WNT10B, WNT11, WNT16, WNT2, WNT2B, WNT3, WNT3A, WNT4, WNT5A, WNT5B, WNT6, WNT7A
- WNT7B, WNT8A, WNT8B, WNT9A, WNT9B, WTIP, XCL1, XCL2, XDH, XIRP1, XIRP2, XPO4, XYLT1, XYLT2, YARS1, YBX1, YKT6, YTHDF1, YTHDF3, YWHAH-AS1, ZC3HAV1L, ZFYVE27, ZG16, ZG16B, ZNF185, ZNF22-AS1, ZNF365, ZNF428, ZNF561-AS1, ZP1, ZP2, ZP3, ZP4, ZPBP, ZPBP2, ZPLD1, ZYX

Category: secreted